Organism: Mus musculus

Ligands in cell-cell communication lists:
1. Tnf (Tumor necrosis factor): listed by Cain 2020, OmniPath ligrecextra, Skelly 2018

Receptor: Slc5a11
Protein name: Sodium/myo-inositol cotransporter 2